An enzyme

Reaction:
a 3-oxo-Delta5-steroid = a 3-oxo-Delta4-steroid

Reactions in KEGG:
Dehydroepiandrosterone + NAD+ <=> Androstenedione + NADH + H+ (R01837)
Pregnenolone + NAD+ <=> Progesterone + NADH + H+ (R02216)
Testosterone + H+ + NADH <=> Androstenediol + NAD+ (R02499)
Cortisol + H+ + NADH <=> 11beta,17alpha,21-Trihydroxypregnenolone + NAD+ (R02840)
17alpha-Hydroxypregnenolone + NAD+ <=> 17alpha-Hydroxyprogesterone + NADH + H+ (R03327)
21-Hydroxypregnenolone + NAD+ <=> 11-Deoxycorticosterone + NADH + H+ (R04163)
16alpha-Hydroxyandrost-4-ene-3,17-dione + H+ + NADH <=> 16alpha-Hydroxydehydroepiandrosterone + NAD+ (R04678)
11-Deoxycortisol + H+ + NADH <=> 17alpha,21-Dihydroxypregnenolone + NAD+ (R04849)
Cholesterol + NAD+ <=> Cholest-4-en-3-one + NADH + H+ (R09920)
3-Oxo-Delta5-steroid <=> 3-Oxo-Delta4-steroid (R02644)
5-Androstene-3,17-dione <=> Androstenedione (R09955)

Substrates:
3-oxo-Delta5-steroid

Products:
3-oxo-Delta4-steroid

Pathways:
Steroid hormone biosynthesis (map00140)
Steroid degradation (map00984)
Metabolic pathways (map01100)
Microbial metabolism in diverse environments (map01120)

The enzyme described above: steroid Delta-isomerase
EC 5.3.3.1
Class: Isomerases > Intramolecular oxidoreductases > Transposing C=C bonds
Systematic name: 3-oxosteroid Delta5-Delta4-isomerase
Also called: hydroxysteroid isomerase; steroid isomerase; Delta5-ketosteroid isomerase; Delta5(or Delta4)-3-keto steroid isomerase; Delta5-steroid isomerase; 3-oxosteroid isomerase; Delta5-3-keto steroid isomerase; Delta5-3-oxosteroid isomerase

Comment:
This activity is catalysed by several distinct enzymes (cf. EC 1.1.3.6, cholesterol oxidase and EC 1.1.1.145, 3-hydroxy-5-steroid dehydrogenase).

Orthologs:
steroid Delta-isomerase (ksi, K01822)
3beta-hydroxy-Delta5-steroid dehydrogenase / steroid Delta-isomerase (HSD3B, K00070): human HSD3B1, HSD3B2
Poxviridae/Iridoviridae 3beta-hydroxy-Delta5-steroid dehydrogenase / steroid Delta-isomerase (OPG174, K26407)
3beta-hydroxy-Delta5-steroid dehydrogenase / steroid Delta-isomerase (hsd, K16045)

History:
EC 5.3.3.1 created 1961

References:
Ewald W et al. Evidence for the presence of 17-hydroxypregnenedione isomerase in beef adrenal cortex. Biochim Biophys Acta 111:306-12 (1965) PMID:5867327
KAWAHARA FS and TALALAY P. Crystalline Delta 5-3-ketosteroid isomerase. J Biol Chem 235:PC1-2 (1960) PMID:14404954
TALALAY P and WANG VS. Enzymic isomerization of delta5-3-ketosteroids. Biochim Biophys Acta 18:300-1 (1955) PMID:13276386
MacLachlan J et al. Cholesterol oxidase: sources, physical properties and analytical applications. J Steroid Biochem Mol Biol 72:169-95 (2000) PMID:10822008
